L-2-aminooctanedioate (cpd32360) in ModelSEED biochemistry

formula C8H14NO4, charge -1, mass 188.203; SMILES [NH3+][C@@H](CCCCCC(=O)[O-])C(=O)[O-]; InChIKey YOFPFYYTUIARDI-LURJTMIESA-M

Synonyms: L-2-aminooctanedioic acid

MetaCyc CPD-17965

Formed in:
- L-2-amino-8-hydroxyoctanoate => L-2-aminooctanedioate (rxn41089)
- O2 + L-2-amino-8-hydroxyoctanoate => H2O + H+ + L-2-aminooctanedioate (rxn57302)
Consumed in:
- 3 ATP + L-Phenylalanine + L-2-aminooctanedioate + 9-N-methoxy-tryptophan + CPD-17983 <=> 3 PPi + 3 AMP + 3 H+ + CPD-17990 (rxn42832)